ccny (ZFIN:ZDB-GENE-091117-45)
GO-CAM causal activity model. Organism: Danio rerio.

Annotated activities:
- ccny acts causally upstream of or within response to yeast [PMID 23947337]